Sco-GEM: Cofactor biosynthesis: Vitamin B12
Organism: Streptomyces coelicolor A3(2)
2 reactions and 2 genes.
The model file names no subsystems; reactions are grouped by the subsystem or pathway that their identifiers have in BiGG, VMH, KEGG or MetaCyc, so a group may be only a fragment of its pathway.

- S-Adenosyl-L-methionine + H2O + Precorrin 5 → Acetate + S-Adenosyl-L-homocysteine + H+ + Precorrin 6A in the cytoplasm. precorrin-6A synthase (EC 2.1.1.152), encoded by SC6F7.24c [SCO6971].
- H+ + Precorrin 8 → Hydrogenobyrinate in the cytoplasm. precorrin-8X methylmutase (EC 5.4.99.61), encoded by cobH [SCO3282].

Genes: SC6F7.24c, cobH